Bordbar2011_TissueSpecific-Hepatocyte_MetabolicNetwork (BioModels MODEL1111070001): Purine Metabolism
Organism: Homo sapiens
7 reactions and 14 genes.

reaction | equation | compartment | EC | gene rule | PMID
adenylate kinase | AMP + ATP <-> 2 ADP | cytoplasm | 2.7.4.3 | NM_152327.1 or NM_000476.1 or NM_012093.2 or NM_174858.1 | -
adenosine kinase | Adenosine + ATP -> ADP + AMP + H+ | cytoplasm | 2.7.1.20, 2.7.1.74 | NM_001123.2 or NM_006721.2 | -
adenylosuccinate lyase | (S)-2-[5-Amino-1-(5-phospho-D-ribosyl)imidazole-4-carboxamido]succinate <-> 5-Amino-1-(5-Phospho-D-ribosyl)imidazole-4-carboxamide + Fumarate | cytoplasm | 4.3.2.2 | NM_000026.1 | -
phosphoribosylaminoimidazolecarboxamide formyltransferase | 10-Formyltetrahydrofolate + 5-Amino-1-(5-Phospho-D-ribosyl)imidazole-4-carboxamide <-> 5-Formamido-1-(5-phospho-D-ribosyl)imidazole-4-carboxamide + 5,6,7,8-Tetrahydrofolate | cytoplasm | 2.1.2.3 | NM_004044.4 | -
adenylsuccinate lyase | N6-(1,2-Dicarboxyethyl)-AMP <-> AMP + Fumarate | cytoplasm | 4.3.2.2 | NM_000026.1 | -
adenylosuccinate synthetase | L-Aspartate + GTP + IMP -> N6-(1,2-Dicarboxyethyl)-AMP + GDP + 2 H+ + Phosphate | cytoplasm | 6.3.4.4 | NM_001126.2 or NM_152328.3 or NM_199165.1 | -
phosphoribosylaminoimidazole carboxylase | 5-amino-1-(5-phospho-D-ribosyl)imidazole + CO2 <-> 5-amino-1-(5-phospho-D-ribosyl)imidazole-4-carboxylate + H+ | cytoplasm | 4.1.1.21 | NM_006452.3 or NM_001079525.1 or NM_001079524.1 | -